Organism: Escherichia coli O17:K52:H18 (strain UMN026 / ExPEC)

Sub-pathway: malonyl-CoA from acetyl-CoA
Step 1 of 1: Acetyl-coenzyme A carboxylase carboxyl transferase subunit alpha, gene accA (ECUMN_0182), UniProt B7N852, EC 2.1.3.15
  N(6)-carboxybiotinyl-L-lysyl-[protein] + acetyl-CoA = N(6)-biotinyl-L-lysyl-[protein] + malonyl-CoA [RHEA:54728]
  Location: Cytoplasm
  Evidence for the pathway: by sequence model

Pathway: malonyl-CoA biosynthesis (lipid metabolism) in Escherichia coli O17:K52:H18 (strain UMN026 / ExPEC).
